Reaction: ATP + Coenzyme A + Cinnamic acid <-> Diphosphate + AMP + Cinnamoyl-CoA (SABIO-RK)

Arabidopsis thaliana: 4-coumarate---CoA ligase (EC 6.2.1.12).
  Cinnamic acid + ATP + Coenzyme A => Diphosphate + Cinnamoyl-CoA + AMP; rate law Michaelis-Menten; recombinant; pH 7.8, 30 °C; Vmax 0.000203 ± 2.3e-05 katal g^-1, Km(Cinnamic acid) 0.006642 ± 0.000972 M, concentration(unknown compound) 0.002 to 0.2 mg/ml, concentration(ATP) 0.005 M, concentration(Coenzyme A) 0.0003 M, Vmax/Km(Cinnamic acid) 0.03 katal M^-1 g^-1
Arabidopsis thaliana: 4-coumarate---CoA ligase (EC 6.2.1.12), 4CL2 (Q9S725). Source: The substrate specificity-determining amino acid code of 4-coumarate:CoA ligase (PMID 12819348).
  Cinnamic acid + Coenzyme A + ATP => Cinnamoyl-CoA + AMP + Diphosphate
  values for wildtype At4CL2, pH 7.8, 30.0 °C: Km(Cinnamic acid) 0.006642 M
  values for mutant K320L, pH 7.8, 30.0 °C: Km(Cinnamic acid) 0.00101 M
  values for mutant M293F/K320F, pH 7.8, 30.0 °C: Km(Cinnamic acid) 0.00093 M
  values for mutant M293P/K320L, pH 7.8, 30.0 °C: Km(Cinnamic acid) 0.000286 M
  values for mutant M293P/K320L/N256A, pH 7.8, 30.0 °C: Km(Cinnamic acid) 0.000163 M
Petroselinum crispum: 4-coumarate---CoA ligase (EC 6.2.1.12). Source: 4-Coumarate:CoA ligase from cell suspension cultures of Petroselinum hortense Hoffm. Partial purification, substrate specificity, and further properties (PMID 921295).
  ATP + Coenzyme A + Cinnamic acid => Cinnamoyl-CoA + Diphosphate + AMP; pH 7.8, 30 °C; Vmax 7.6e-12 katal, concentration(Coenzyme A) 0.0003 M, Vmax/Km(Cinnamic acid) 2.6e-09 katal M^-1 , Km(Cinnamic acid) 0.00285 M, concentration(Cinnamic acid) 0.0005 M, concentration(ATP) 0.005 M